1H-(1,2,4)oxadiazolo(4,3-a)quinoxalin-1-one
Cricetulus griseus, Comparative Toxicogenomics Database, MeSH C095284

1H-(1,2,4)oxadiazolo(4,3-a)quinoxalin-1-one results in increased degradation of protein:
- GUCY1A1, GUCY1B1 (PMID 19466990)

Interactions in context:
- BAY 58-2667 inhibits the reaction [1H-(1,2,4)oxadiazolo(4,3-a)quinoxalin-1-one results in increased degradation of GUCY1A1 protein] (PMID 19466990)
- BAY 58-2667 inhibits the reaction [1H-(1,2,4)oxadiazolo(4,3-a)quinoxalin-1-one results in increased degradation of GUCY1B1 protein] (PMID 19466990)
- zinc protoporphyrin inhibits the reaction [1H-(1,2,4)oxadiazolo(4,3-a)quinoxalin-1-one results in increased degradation of GUCY1B1 protein] (PMID 19466990)

Effects on cell and tissue processes:
- 1H-(1,2,4)oxadiazolo(4,3-a)quinoxalin-1-one results in increased heme oxidation, in CHO Cells (PMID 19466990)
- 1H-(1,2,4)oxadiazolo(4,3-a)quinoxalin-1-one inhibits the reaction [3-(4-Amino-5-cyclopropylpyrimidine-2-yl)-1-(2-fluorobenzyl)-1H-pyrazolo(3,4-b)pyridine results in increased positive regulation of guanylate cyclase activity], in CHO Cells (PMID 19466990)
- 1H-(1,2,4)oxadiazolo(4,3-a)quinoxalin-1-one promotes the reaction [BAY 58-2667 results in increased positive regulation of guanylate cyclase activity], in CHO Cells (PMID 19466990)
- 1H-(1,2,4)oxadiazolo(4,3-a)quinoxalin-1-one results in decreased positive regulation of guanylate cyclase activity, in CHO Cells (PMID 19466990)
